Relations of Homo sapiens LOXL1 in Comparative Toxicogenomics Database, through Pathway Commons
Gene-to-gene relations here were derived automatically, often by joining two papers through a shared chemical. They need not mean that one gene acts on the other.

LOXL1 has its expression controlled by EGF [PMID 24758408]; TGFB1 [PMID 30165855].
LOXL1 is affected by 17beta-estradiol [PMID 19484750, 19619570, 24758408, 30165855, 31614463, 32145629]; 2,3,7,8-tetrachlorodibenzodioxine [PMID 19619570, 33956508]; 3-isobutyl-1-methyl-7H-xanthine [PMID 16997883]; 4,4'-sulfonyldiphenol [PMID 31601247]; 8-Br-cAMP [PMID 16997883]; CGP 52608 [PMID 28238834]; N-methyl-4-phenylpyridinium [PMID 24810058]; aflatoxin B1 [PMID 21641981]; antimycin A [PMID 33512557]; aristolochic acid A [PMID 33212167]; azoxystrobin [PMID 33512557]; benzo[a]pyrene [PMID 27901495]; cadmium atom [PMID 21120746]; cadmium dichloride [PMID 26472689]; calcitriol [PMID 26485663]; carbamazepine [PMID 25979313]; carmustine [PMID 15980968]; deguelin [PMID 33512557]; dexamethasone [PMID 16997883]; diazinon [PMID 22964155]; doxorubicin [PMID 29803840]; entinostat [PMID 27188386]; ethanol [PMID 28986285]; fenpyroximate [PMID 33512557]; fulvestrant [PMID 31601247].
LOXL1 is affected by hydrogen peroxide [PMID 20044591]; picoxystrobin [PMID 33512557]; potassium chromate [PMID 22714537]; pyrimidifen [PMID 33512557]; rotenone [PMID 28374803, 33512557]; silicon dioxide [PMID 23806026]; sodium arsenite [PMID 28589171, 28595984, 34032870]; sunitinib [PMID 31533062]; tebufenpyrad [PMID 33512557]; thifluzamide [PMID 33512557]; valproic acid [PMID 15901671, 23179753, 25064622, 25979313, 27188386, 29154799].
LOXL1 is in a complex with RORA.